Strain-induced quantitative mRNA-expression analysis of PDL cells related to MAP-kinase signalling and cell cycle, ECM and integrins, and growth factor pathways
Mechano-transduction in periodontal ligament cells identifies activated states of MAP-kinases p42/44 and p38-stress kinase as a mechanism for MMP-13 expression. Nelli Ziegler, et al. BMC Cell Biol. 2010;11:10-10. PMC2824740, Figure 5

Strain-induced quantitative mRNA-expression analysis of PDL cells related to MAP-kinase signalling and cell cycle, ECM and integrins, and growth factor pathways. PDL cells were seeded on flexible bottom cell culture dishes and strained with averaged 2.5%. For quantitative mRNA analysis, PDL cells of unstrained controls and cells after 0.5 h strain period were harvested, and RNA was isolated and quantified for pathway-specific analysis. The relative increase and decrease in gene expression were internally normalised versus a quotient of 4 different housekeeping genes, and plotted in the graph. The data represent the mean of three independent experiments, and only significant expression modulations were included in the graph. The respective statistics were considered in the evaluation software. Plotted genes were allocated to a specific pathway and the respective columns were coloured for MAP-kinase signalling and cell cycle in orange, for ECM and integrins in light blue, and for growth factors in green, respectively.

Text mining of the figure suggests these Homo sapiens genes: FOS, CDKN2C, MMP12, HBEGF, VEGFA, VEGFC, FGF9, IL11, COL14A1, FGF2, EREG, IL18, BMP2
